Caption: Sites of the C1 esterase inhibitor action in the complement system, contact system and fibrinolytic pathway.C1-INH, C1 esterase inhibitor; HAE-C1-INH, hereditary angioedema due to C1-inhibitor deficiency; HMW kininogen, high-molecular-weight kininogen; C1qC1rCs, components q, r and s of the first fraction of the complement; C4, component C4 of the complement.C1-INH physiologically inhibits the complement system, the fibrinolytic pathway and the contact system. The sites of C1-INH action in these pathways are indicated with a red line. In HAE-C1-INH there is a deficiency of C1-INH, with greater activation of these systems, which interact with each other with higher production of bradykinin that binds to B2 receptors in the endothelial cell, increasing vascular permeability with the formation of angioedema.
Paper: Hereditary angioedema: a disease seldom diagnosed by pediatricians. Régis de Albuquerque Campos, et al. J Pediatr (Rio J). 2021 Mar-Apr;97(Suppl 1):S10-S16. PMC9432246, F1
Pathway figure: Hereditary angioedema: a disease seldom diagnosed by pediatricians
